Pathway figure: RGS4 is required for dopaminergic control of striatal LTD and susceptibility to parkinsonian motor deficits
Paper: RGS4 is required for dopaminergic control of striatal LTD and susceptibility to parkinsonian motor deficits. Talia N. Lerner, et al. Neuron. ;73(2):347-359. PMC3269032, Figure 2

Caption: (A) LFS-LTD in 10 μM of the diacylglycerol lipase inhibitor THL. Gray traces in A, B, and C show control LFS-LTD from for reference. In all panels, scale bars are 100 pA × 5 ms and error bars are SEM.(B) LFS-LTD with 10 μM of the intracellular calcium store depleter thapsigargin included in the intracellular solution.(C) LFS-LTD with 10 μM of the L-type calcium channel blocker nitrendipine (white circles), and with 10 μM of the calcium chelator BAPTA (black circles) included in the intracellular solution.(D) Schematic showing the proposed signaling pathway underlying LFS-LTD. Activation of Gq-coupled mGluRs activates PLCβ, stimulating the production of diacylglycerol (DAG), which is then converted to the endocannabinoid 2-arachidonoylglycerol (2-AG) by diacylglycerol lipase (DAGL).
